ATP1B1
Organism: Homo sapiens
Protein name: Sodium/potassium-transporting ATPase subunit beta-1

Ligands in cell-cell communication lists:
1. AGTR1 (Type-1 angiotensin II receptor): listed by Cellinker (via LIANA)